(R)-3-((R)-3-Hydroxybutanoyloxy)butanoate (cpd02767) in ModelSEED biochemistry

formula C8H13O5, charge -1, mass 189.0; SMILES C[C@H](CC(=O)[O-])OC(=O)C[C@@H](C)O; InChIKey RILHUWWTCSDPAN-PHDIDXHHSA-M

Synonyms: (3R)-3-{[(3R)-3-hydroxybutanoyl]oxy}butanoate; (3R)-hydroxybutanoate dimer; (R)-3-((R)-3-hydroxybutanoyloxy)-butanoate

KEGG C04546; MetaCyc CPD-1116; ChEBI 10979

Formed in:
- H2O + Poly-beta-hydroxybutyrate <=> H+ + (R)-3-((R)-3-Hydroxybutanoyloxy)butanoate + ((R)-3-Hydroxybutanoyl)(n-2) (rxn06858, EC 3.1.1.75)
- H2O + Poly-beta-hydroxybutyrate <=> (R)-3-((R)-3-Hydroxybutanoyloxy)butanoate + Poly[(R)-3-hydroxybutanoate]x (rxn39483)
- H2O + [(3R)-hydroxybutanoate](n) <=> H+ + (R)-3-((R)-3-Hydroxybutanoyloxy)butanoate + [(3R)-hydroxybutanoate](n-2) (rxn54086)
Consumed in:
- H2O + (R)-3-((R)-3-Hydroxybutanoyloxy)butanoate => H+ + 2 (R)-3-Hydroxybutanoate (rxn00038, EC 3.1.1.22)